theophylline
Type: natural product, approved drug

Targets:
A1 receptor [ADORA1] (antagonist, non-selective; pKi 4.9-5.2; human; PMID 7798201, 9459566, 16219300, 11705449)
A1 receptor [Adora1] (antagonist, non-selective; pKi 4.8-5.1; rat; PMID 8230124)
A2A receptor [ADORA2A] (antagonist; pKi 5.2-5.8; human; PMID 9459566, 16219300, 9179373)
A2A receptor [Adora2a] (antagonist, non-selective; pKi 4.6-4.7; rat; PMID 8230124)
A2B receptor [Adora2b] (antagonist, non-selective; pKi 5.2; mouse; PMID 19141710)
A2B receptor [ADORA2B] (antagonist; pKi 4.1-5.0; human; PMID 16219300, 11705449, 12014951, 18404493)
A3 receptor [ADORA3] (antagonist; pKi 4.1-4.7; human; PMID 9459566)
A3 receptor [Adora3] (antagonist, non-selective; pKi 4.0-4.1; rat; PMID 8022403, 7632796)